Pathway figure: LinearActivePaths analysis finds that virtually all genes in active metabolic networks confer sensitivity to arsenic when deleted
Paper: Integrating phenotypic and expression profiles to map arsenic-response networks. Astrid C Haugen, et al. Genome Biol. 2004;5(12):R95-R95. PMC545798, F5
Possible Homo sapiens genes, matched automatically to the figure's text: TNFRSF11A, THRB, ARG1

Caption: LinearActivePaths analysis finds that virtually all genes in active metabolic networks confer sensitivity to arsenic when deleted. (a) Serine, threonine, glutamate amino-acid synthetic pathways; (b) the shikimate pathway. The paths that compose these networks all have individual p-values of < 0.05. The coloration for these figures is based on red for any gene ranked in the top 50 significant genes, yellow for 51-100, and green for >101.
